RFK (riboflavin kinase)
Signalling relations curated in SPIKE. Organism: Homo sapiens.

- Interacts with: DNAJB9 (IP) [PMID 16169070]; RAB1A (IP) [PMID 16169070]